C1b-C2b:*-*:C1b+C2b-C2b+C1c; C1b-C2b:*-*:C1b+C2b-C2b+C1c; C1b-C2b:*-*:C1b+C2c-C2b+C2c; C1b-C2b:*-*:C1b+C2c-C2b+C2c; C2b-C1c:*-O1a:C1b+C2c-C2b+C1d; C2b-C1c:*-O1a:C1b+C2c-C2b+C1d; C2c-C1d:*-O1a:C1a+C1a+C2b-C1a+C1a+C1c; C2c-C1d:*-O1a:C1a+C1a+C2b-C1a+C1a+C1c
KEGG reaction class RC01961 (atom-type changes at the reaction centre, the different atoms and the matched atoms)

Substrate-product pairs:
Lycopene / (2S,2'S)-Oscillol

Reactions:
Lycopene <=> (2S,2'S)-Oscillol (R07844)
